Ptgr2 (Prostaglandin reductase 2, Q8VDQ1), Mus musculus
=======================================================

Lipid metabolism enzyme curated in SwissLipids (SLP:000001623). Curated reactions: 4.

1. 15-oxoprostaglandin E2 + NADPH + H(+) => 13,14-dihydro-15-oxo-prostaglandin E2 + NADP(+) (RHEA:11914)
2. 15-oxoprostaglandin F2alpha + NADPH + H(+) => 13,14-dihydro-15-oxo-PGF2alpha + NADP(+) (RHEA:50590)
3. 15-oxoprostaglandin E1 + NADPH + H(+) => 13,14-dihydro-15-oxo-prostaglandin E1 + NADP(+) (RHEA:50586)
4. 15-oxoprostaglandin F1alpha + NADPH + H(+) => 13,14-dihydro-15-oxo-prostaglandin F1alpha + NADP(+) (RHEA:50594)